Organism: Neisseria meningitidis serogroup B (strain ATCC BAA-335 / MC58)

Sub-pathway: iminoaspartate from L-aspartate (oxidase route)
Step 1 of 1: L-aspartate oxidase, gene nadB (NMB0392), UniProt Q9K107, EC 1.4.3.16
  L-aspartate + O2 => iminosuccinate + H2O2 [RHEA:25876]
  Cofactors: FAD
  Location: Cytoplasm
  Function: Catalyzes the oxidation of L-aspartate to iminoaspartate, the first step in the de novo biosynthesis of NAD(+).
  Evidence for the pathway: by similarity

Sub-pathway: nicotinate D-ribonucleotide from nicotinate
Step 1 of 1: Nicotinate phosphoribosyltransferase, gene pncB (NMB1505), UniProt Q9JYM9, EC 6.3.4.21
  5-phospho-alpha-D-ribose 1-diphosphate + nicotinate + ATP + H2O = nicotinate beta-D-ribonucleotide + ADP + phosphate + diphosphate [RHEA:36163]
  Function: Catalyzes the synthesis of beta-nicotinate D-ribonucleotide from nicotinate and 5-phospho-D-ribose 1-phosphate at the expense of ATP.
  Evidence for the pathway: by sequence model

Sub-pathway: deamido-NAD(+) from nicotinate D-ribonucleotide
Step 1 of 1: Probable nicotinate-nucleotide adenylyltransferase, gene nadD (NMB2024), UniProt P57090, EC 2.7.7.18
  nicotinate beta-D-ribonucleotide + ATP + H(+) = deamido-NAD(+) + diphosphate [RHEA:22860]

Sub-pathway: quinolinate from iminoaspartate
Step 1 of 1: Quinolinate synthase, gene nadA (NMB0394), UniProt Q9K105, EC 2.5.1.72
  iminosuccinate + dihydroxyacetone phosphate => quinolinate + phosphate + 2 H2O + H(+) [RHEA:25888]
  Cofactors: [4Fe-4S] cluster
  Location: Cytoplasm
  Function: Catalyzes the condensation of iminoaspartate with dihydroxyacetone phosphate to form quinolinate.
  Evidence for the pathway: by sequence model

Pathway: NAD(+) biosynthesis (cofactor biosynthesis) in Neisseria meningitidis serogroup B (strain ATCC BAA-335 / MC58).
